Caption: Manipulation of CCR5 expression. The expression of CCR5 leaves Vδ2 T cells susceptible to direct infection as well as activation of the p38-mediated cell death signaling pathway. (1) Ablation of the CCR5 gene could confer a degree of resistance to effector subsets prior to adoptive transfer generating (2) HIV-resistant γδ T cells. Traditional gene editing strategies have utilized zinc-finger nucleases or transcription activator-like effector nucleases (TALENs) to recognize and cleave specific genomic sequences. More recently, focus has shifted to the use of clustered regularly interspaced short palindromic repeats (CRISPR) and CRISPR associated protein 9 (Cas9) that rely on a small single guide RNA that is complementary to the target gene sequence. Created with BioRender.com.
Paper: Boosting the Immune System for HIV Cure: A γδ T Cell Perspective. Brendan T. Mann, et al. Front Cell Infect Microbiol. 2020;10:221. PMC7248175, F3
Pathway figure: Manipulation of CCR5 expression
